Vitamin B6 metabolic pathway
Integrated Transcriptomics and Metabolomics Analysis Reveals Convergent and Divergent Key Molecular Networks of Dominant Genic Male Sterility and Cytoplasmic Male Sterility in Cabbage. Nan Zhang, et al. Int J Mol Sci. 2025 Feb;26(3). PMC11818720, F8

Vitamin B6 metabolic pathway. Purple boxes indicate differential metabolites
